rab5c (ZFIN:ZDB-GENE-031118-30)
GO-CAM causal activity model. Organism: Danio rerio.

Annotated activities:
- rab5c acts causally upstream of or within angiogenesis [mutant phenotype: PMID 19389629]
- rab5c acts causally upstream of or within cell-cell adhesion [mutant phenotype: PMID 16198297]
- rab5c acts causally upstream of or within regulation of endocytosis [mutant phenotype: PMID 16198297]
- rab5c acts causally upstream of or within gastrulation with mouth forming second [mutant phenotype: PMID 16198297]
- rab5c has protein binding [physical interaction: PMID 18455989]
Other statements:
- rab5c (located in early endosome) [direct assay: PMID 21976318]
- rab5c (located in endosome) [direct assay: PMID 18455989]